# NMDA receptor complex, GluN1-GluN2A
Organism: Homo sapiens
Complex Portal accession: CPX-2202
Also called: Glutamate NMDA receptor; GRIN1/GRIN2A; NMDA receptor complex, GluN1/2A; N-methyl-D-aspartate receptor complex, GluN1-GluN2A
Assembly: Heterotetramer

Voltage-gated ion channel of the ionotrophic glutamate receptor (iGluR) family that is characterised by high calcium permeability and very slow deactivation. Activated by simultaneous binding of glycine to GluN1 and L-glutamate to GluN2. Blocked by physiological concentrations of extracellular magnesium which is released by membrane depolarization. Predominantly post-synaptic receptor that mediates mostly the late/slow phase of the majority of the fast excitatory neurotransmission in the mammalian brain where it plays a key role in synaptic plasticity, synaptogenesis, excitotoxicity, memory acquisition and learning. Combinations of different receptor isoforms and their splice variants result in formation of ion channels with distinct spatiotemporal expression patterns and pharmacological and electrophysiological properties. Replacement of one or more subunits with GluN3A (Q8TCU5) or GluN3B (O60391) subunits results in relatively Ca2+-impermeable cation channels that are resistant to Mg2+. Dysfunctional NMDA receptors are implicated in various neurological disorders and injuries including depression, schizophrenia, Alzheimer's and Parkinson's disease, chronic and neuropathic pain, as well as neuronal loss following ischaemia or stroke.

Properties: Obligate heterotetramer formed around a central pore, with distinct domains that are arranged in parallel for all subunits. Topology of the N1/N2 units probably of 1-2-1-2 arrangement but some experiments suggest 1-1-2-2 arrangement. The GluN1 subunits occupy a proximal position, closer to the central axis of the channel pore than that of GluN2/N3 subunits. GluN1 and GluN3 bind allosteric activators glycine or D-serine and GluN2 binds allosteric activators L-glutamate or NMDA at the extracellular ligand-binding domain formed by the N1-N2/N3 heterodimers. NMDA mimicks the action of glutamate, specifically binds to GluN2 subunits and regulates the NMDA-type iGlu receptors only. Polyamines act as allosteric modulators by binding to the extracellular n-terminal domain (NTD). Zn2+ acts as an allosteric inhibitor by binding to the bilobed cleft of the NTD. H+ also acts as an allosteric inhibitor but its binding site remains uncertain. Mg2+ binds the "GluN2 S/L site" of the transmembrane domain.

Gene Ontology: plasma membrane (GO:0005886); N-methyl-D-aspartate selective glutamate receptor activity (GO:0004972); postsynaptic membrane (GO:0045211); extracellular-glutamate-gated ion channel activity (GO:0005234); voltage-gated cation channel activity (GO:0022843); glycine binding (GO:0016594); glutamate binding (GO:0016595); calcium ion binding (GO:0005509); ionotropic glutamate receptor signaling pathway (GO:0035235); regulation of neuronal synaptic plasticity (GO:0048168); positive regulation of synaptic transmission, glutamatergic (GO:0051968); cation transmembrane transport (GO:0098655); regulation of cation transmembrane transport (GO:1904062); positive regulation of excitatory postsynaptic membrane potential (GO:2000463); N-methyl-D-aspartate selective glutamate receptor complex (GO:0017146); zinc ion binding (GO:0008270); proton binding (GO:1901691); magnesium ion binding (GO:0000287)

Components:
GRIN1 (Glutamate receptor ionotropic, NMDA 1, UniProt Q05586), 2 copies
GRIN2A (Glutamate receptor ionotropic, NMDA 2A, UniProt Q12879), 2 copies

Ligands: glycine (CHEBI:15428); L-glutamic acid (L-glutamate, CHEBI:16015); N-methyl-D-aspartic acid (NMDA, CHEBI:31882); D-serine (CHEBI:16523); calcium ion (Ca2+, CHEBI:29108)
Antagonists: magnesium ion (Mg2+, CHEBI:18420); zinc ion (Zn2+, CHEBI:29105); proton (H+, CHEBI:24636)
Disease: Intellectual disability [HP:0001249]: Subnormal intellectual functioning which originates during the developmental period. This has multiple potential etiologies, including genetic defects and perinatal insults.; Epilepsy [EFO:0000474]: A disorder characterized by recurrent seizures. Mutants of GRIN2A manifest themselves in several clinical entities, including Landau-Kleffner syndrome, epileptic encephalopathy with continuous spike and wave during slow-wave sleep, autosomal dominant rolandic epilepsy, mental retardation and speech dyspraxia, and benign epilepsy with centrotemporal spikes.; Early-onset epileptic encephalopathy and intellectual disability due to GRIN2A mutation [Orphanet:289266]
ChEMBL targets: CHEMBL1907604
Evidence: biological system reconstruction evidence based on orthology evidence used in manual assertion (ECO:0005544)
References: PMID 22246434, PMID 18184566, PMID 25556790, PMID 19793963, PMID 26282925, PMID 24386575